MNXR202987: acetyl-CoA:N-hydroxyputrescine N-acetyltransferase

Reaction: acetyl-CoA (MNXM1104266) + N-hydroxyputrescine (MNXM12398) = N(1)-acetyl-N(1)-hydroxyputrescine (MNXM1410594) + CoA (MNXM727276)
Mass and charge balanced.
EC numbers: 2.3.1.316 (N-hydroxyputrescine acetyltransferase)

The same reaction in each source database:
- KEGG R13301 (acetyl-CoA:N-hydroxyputrescine N-acetyltransferase): Acetyl-CoA + N-Hydroxyputrescine <=> N1-Acetyl-N1-hydroxyputrescine + CoA
- Rhea 79183: N-hydroxyputrescine + acetyl-CoA = N(1)-acetyl-N(1)-hydroxyputrescine + CoA
